Mlh3 (MGI:MGI:1353455)
Organism: Mus musculus
Type: Gene Ontology causal activity model

Annotated activities:
- Mlh3 has centromeric DNA binding [PMID 16260499]
- Mlh3 has chromatin binding [PMID 12091911]
- Mlh3 acts causally upstream of or within DNA damage response [PMID 16204034]
- Mlh3 acts causally upstream of or within synaptonemal complex assembly (occurs in spermatocyte; occurs in testis) [PMID 16260499]
- Mlh3 acts causally upstream of or within female meiosis I (occurs in oocyte) [PMID 12091911]
- Mlh3 acts causally upstream of or within intracellular protein localization (occurs in testis; occurs in spermatocyte; primary input Mlh1) [PMID 16260499]
- Mlh3 acts causally upstream of or within male meiotic nuclear division (occurs in spermatocyte) [PMID 15467367]
- Mlh3 acts causally upstream of or within male meiotic nuclear division (occurs in spermatocyte; occurs in testis) [PMID 12091911]
- Mlh3 acts causally upstream of or within mismatch repair [PMID 16204034]
Other statements:
- Mlh3 (located in chiasma (part of spermatocyte)) [PMID 17696610]
- Mlh3 (located in chiasma) [PMID 12091911]
- Mlh3 (located in condensed chromosome) [PMID 12091911]
- Mlh3 (located in condensed nuclear chromosome (part of spermatocyte)) [PMID 24891606]
- Mlh3 (located in male germ cell nucleus (part of spermatocyte)) [PMID 17696610]
- Mlh3 (located in synaptonemal complex (part of spermatocyte)) [PMID 15467367]
- Mlh3 (located in synaptonemal complex (part of spermatocyte; part of testis)) [PMID 16260499]
- Mlh3 (part of mismatch repair complex (part of oocyte)) [PMID 22164254]